D-xylulose 5-phosphate(2-)
Type: small molecule
Organism: Homo sapiens
Identifier: CHEBI:57737

Curated causal relations that act on it:
1. RPE (Ribulose-phosphate 3-epimerase) up-regulates the quantity of D-xylulose 5-phosphate(2-) (small molecule) by chemical modification.
  Evidence (PMID 34775382; Homo sapiens): The reversible nonoxidative phase starts with Ru5P that is transformed into ribose-5-phosphate (R5P) by ribulose-5-phosphate isomerase. R5P is an essential component of purine and pyrimidine nucleotides biosynthesis. Ru5P may also be converted into xylulose-5-phosphate by ribulose-5-phosphate-3-epimerase, which was reported to enhance glycolytic flux.
2. RPEL1 (Ribulose-phosphate 3-epimerase-like protein 1) up-regulates the quantity of D-xylulose 5-phosphate(2-) (small molecule) by chemical modification.
  Evidence (PMID 34775382; Homo sapiens): The reversible nonoxidative phase starts with Ru5P that is transformed into ribose-5-phosphate (R5P) by ribulose-5-phosphate isomerase. R5P is an essential component of purine and pyrimidine nucleotides biosynthesis. Ru5P may also be converted into xylulose-5-phosphate by ribulose-5-phosphate-3-epimerase, which was reported to enhance glycolytic flux.
3. D-ribulose 5-phosphate (small molecule) up-regulates the quantity of D-xylulose 5-phosphate(2-) (small molecule) as its precursor.
  Evidence (PMID 34775382; Homo sapiens): The reversible nonoxidative phase starts with Ru5P that is transformed into ribose-5-phosphate (R5P) by ribulose-5-phosphate isomerase. R5P is an essential component of purine and pyrimidine nucleotides biosynthesis. Ru5P may also be converted into xylulose-5-phosphate by ribulose-5-phosphate-3-epimerase, which was reported to enhance glycolytic flux.
4. TKT (Transketolase) down-regulates the quantity of D-xylulose 5-phosphate(2-) (small molecule) by chemical modification.
  Evidence (PMID 24929114; Homo sapiens): Transketolase (TK, EC 2.2.1.1) is the key rate-limiting enzyme of the non-oxidative branch of the pentose phosphate pathway of carbohydrate transformation. TKs (with the exception of the enzymes of mammalian origin) are characterized by broad substrate specificity. Xylulose 5-phosphate (X5P), fructose 6-phosphate (F6P), erythrulose 4-phosphate, and sedoheptulose 7-phosphate are typical donor substrates of TK; ribose 5-phosphate (R5P), glyceraldehyde 3-phosphate (G3P), and erythrose 4-phosphate are typical acceptor substrates.